Pathway: ADP-L-glycero-beta-D-manno-heptose biosynthesis
Organism: Shewanella oneidensis (strain ATCC 700550 / JCM 31522 / CIP 106686 / LMG 19005 / NCIMB 14063 / MR-1)

Class: Nucleotide-sugar biosynthesis

Sub-pathway: ADP-L-glycero-beta-D-manno-heptose from D-glycero-beta-D-manno-heptose 7-phosphate
Step 1 of 4: Bifunctional protein HldE, gene hldE (SO_3745), UniProt Q8EAZ2, EC 2.7.1.167, 2.7.7.70
  D-glycero-beta-D-manno-heptose 7-phosphate + ATP = D-glycero-beta-D-manno-heptose 1,7-bisphosphate + ADP + H(+) [RHEA:27473]
  D-glycero-beta-D-manno-heptose 1-phosphate + ATP + H(+) = ADP-D-glycero-beta-D-manno-heptose + diphosphate [RHEA:27465]
  Function: Catalyzes the phosphorylation of D-glycero-D-manno-heptose 7-phosphate at the C-1 position to selectively form D-glycero-beta-D-manno-heptose-1,7-bisphosphate.
  Function: Catalyzes the ADP transfer from ATP to D-glycero-beta-D-manno-heptose 1-phosphate, yielding ADP-D-glycero-beta-D-manno-heptose.
  Evidence for the pathway: by sequence model
Step 3 of 4: Bifunctional protein HldE, gene hldE (SO_3745), UniProt Q8EAZ2, EC 2.7.1.167, 2.7.7.70
  D-glycero-beta-D-manno-heptose 7-phosphate + ATP = D-glycero-beta-D-manno-heptose 1,7-bisphosphate + ADP + H(+) [RHEA:27473]
  D-glycero-beta-D-manno-heptose 1-phosphate + ATP + H(+) = ADP-D-glycero-beta-D-manno-heptose + diphosphate [RHEA:27465]
  Evidence for the pathway: by sequence model
